One subsystem of Model Exported from COBRA Toolbox (BioModels MODEL2408040004), a genome-scale metabolic model of an unnamed organism: 7 reactions and 6 genes.

1. GST12, EC 4.3.3.7
   Pyruvate + L-Aspartate 4-semialdehyde => H2O + 2S,4S-4-Hydroxy-2,3,4,5-Tetrahydrodipicolinate  (cytoplasm)
   Genes: COBRAProtein167

2. GST13, EC 1.17.1.8
   Hydron + NADH + 2S,4S-4-Hydroxy-2,3,4,5-Tetrahydrodipicolinate => H2O + NAD+ + 2,3,4,5-Tetrahydrodipicolinate  (cytoplasm)
   Genes: COBRAProtein168

3. GST14, EC 2.6.1.83
   H2O + L-Glutamate + 2,3,4,5-Tetrahydrodipicolinate <=> 2-Oxoglutarate + LL-2,6-Diaminoheptanedioate  (cytoplasm)
   Genes: COBRAProtein169

4. LYS4, EC 5.1.1.7
   LL-2,6-Diaminoheptanedioate <=> meso-2,6-Diaminoheptanedioate  (cytoplasm)
   Genes: COBRAProtein192

5. LYS5, EC 4.1.1.20
   meso-2,6-Diaminoheptanedioate <=> L-Lysine + CO2  (cytoplasm)
   Genes: COBRAProtein193

6. LYS3, EC 2.6.1.17
   L-Glutamate + N-Succinyl-2-L-amino-6-oxoheptanedioate <=> 2-Oxoglutarate + N-Succinyl-LL-2,6-diaminoheptanedioate  (cytoplasm)
   Genes: COBRAProtein191
   Note: ?? Not in metacyc

7. LYS2, EC 1.17.1.8
   Hydron + NADPH + 2S,4S-4-Hydroxy-2,3,4,5-Tetrahydrodipicolinate => H2O + NADP+ + 2,3,4,5-Tetrahydrodipicolinate  (cytoplasm)
   Genes: COBRAProtein168

Subsystem: Lysine biosynthesis